Nrf2 target genes in APAP metabolism
Role of the Nrf2-ARE Pathway in Liver Diseases. Sang Mi Shin, et al. Oxid Med Cell Longev. 2013;2013:763257. PMC3665261, F3

The role of Nrf2 target genes in APAP metabolism. Nrf2 transcriptionally regulates a variety of genes including sulfotransferase, UGT, GCLC, GCLM, and GST, which results in metabolic inactivation of APAP.
